# Transferred to 1.21.4.1
EC 1.4.4.1
Class: Oxidoreductases > Acting on the CH-NH2 group of donors > With a disulfide as acceptor

[Comment]
Transferred entry: D-proline reductase (dithiol). Now EC 1.21.4.1, D-proline reductase (dithiol)

[History]
EC 1.4.4.1 created 1972, modified 1982 (EC 1.4.1.6 created 1961, incorporated 1982), deleted 2003
